PhnF regulon
Oceanicola batsensis HTCC2597, RegPrecise 3

Biological process: Phosphonate utilization
Regulator family: GntR/Others
Regulator locus tag: OB2597_05580
Regulog: PhnF - Rhodobacterales
Regulator type: Transcription factor
Regulation mode: repressor
Size: 10 genes in 2 operons
Method: comparative genomics reconstruction; positions are relative to the first gene's start codon

Regulated operons:
Operon phnG-phnH-phnI-OB2597_05560-phnJ-phnK-phnL-phnN-phnM
  Site: TTGTATAGGTAAATAGACAA at -37 (score 5.9)
  phnG (OB2597_05575): Methylphosphonate degradation complex, carbon-phosphorus lyase subunit PhnG
  phnH (OB2597_05570): Methylphosphonate degradation complex, carbon-phosphorus lyase subunit PhnH
  phnI (OB2597_05565): Methylphosphonate degradation complex, carbon-phosphorus lyase subunit PhnI
  OB2597_05560: hypothetical protein
  phnJ (OB2597_05555): Methylphosphonate degradation complex, carbon-phosphorus lyase subunit PhnJ
  phnK (OB2597_05550): Methylphosphonate degradation complex, carbon-phosphorus lyase subunit PhnK
  phnL (OB2597_05545): Methylphosphonate degradation complex, carbon-phosphorus lyase subunit PhnL
  phnN (OB2597_05540): Ribose 1,5-bisphosphokinase activity (phosphoribosyl diphosphate forming)
  phnM (OB2597_05535): Alpha-D-ribose-1-methylphosphonate-5-triphosphate hydrolase
Operon phnF
  Site: TTGTCTATTTACCTATACAA at -79 (score 6)
  phnF (OB2597_05580): Transcriptional regulator for phosphonate utilization, GntR family
